MNXR172175: alcohol dehydrogenase (nicotinoprotein)

Reaction: hydroxyacetone + 3,4-dimethoxybenzaldehyde = methylglyoxal + (3,4-dimethoxyphenyl)methanol
Mass and charge balanced.
Compounds:
- hydroxyacetone (MNXM1744; chebi:27957), C3H6O2, charge 0, SMILES CC(=O)CO
- 3,4-dimethoxybenzaldehyde (MNXM2607; chebi:17098), C9H10O3, charge 0, SMILES COC1=C(OC)C=C(C=O)C=C1
- methylglyoxal (MNXM310; chebi:17158), C3H4O2, charge 0, SMILES CC(=O)C=O
- (3,4-dimethoxyphenyl)methanol (MNXM730489; chebi:62150), C9H12O3, charge 0, SMILES COC1=C(OC)C=C(CO)C=C1
EC numbers: 1.1.99.36 (alcohol dehydrogenase (nicotinoprotein))

The same reaction in each source database:
- SABIO-RK 14285: Methylglyoxal + Veratryl alcohol = Hydroxyacetone + Veratraldehyde
